dazl (ZFIN:ZDB-GENE-000405-6)
Organism: Danio rerio
Type: Gene Ontology causal activity model

Annotated activities:
- dazl has mRNA 3'-UTR binding [PMID 19838299]
- dazl has mRNA binding [PMID 24496621]
- dazl acts causally upstream of or within negative regulation of miRNA-mediated gene silencing [PMID 19838299]
- dazl acts causally upstream of or within positive regulation of gene expression [PMID 19838299]
- dazl acts causally upstream of or within 3'-UTR-mediated mRNA stabilization [PMID 19838299]
- dazl has sequence-specific DNA binding [PMID 19838299]